dichlone
Homo sapiens, Comparative Toxicogenomics Database, MeSH C007332

Dichlone results in decreased activity of protein:
- DIO1, DIO2, DIO3 (PMID 30561685)
- HSD3B1 (PMID 36470526)

Interactions in context:
- dichlone inhibits the reaction [Metribolone results in increased activity of AR protein] (PMID 18324785)
- dichlone inhibits the reaction [IYD protein results in increased metabolism of Monoiodotyrosine] (PMID 33352258)
